Piperazines
Homo sapiens, Comparative Toxicogenomics Database, MeSH D010879

Piperazines analog binds to protein:
- SLC6A4 (PMID 11931612)

Interactions in context:
- Piperazines analog binds to and results in decreased activity of HTR4 protein (PMID 11020291)
- Piperazines analog promotes the reaction [SLC10A1 protein results in increased transport of Taurocholic Acid] (PMID 22641618)
- Piperazines analog binds to and affects the activity of SLC6A3 protein (PMID 11931612)
